Pathway: isopentenyl diphosphate biosynthesis via DXP pathway
Organism: Helicobacter pylori (strain Shi470)

Class: Isoprenoid biosynthesis

Sub-pathway: isopentenyl diphosphate from 1-deoxy-D-xylulose 5-phosphate
Step 1 of 6: 1-deoxy-D-xylulose 5-phosphate reductoisomerase, gene dxr (HPSH_01115), UniProt B2US45, EC 1.1.1.267
  1-deoxy-D-xylulose 5-phosphate + NADPH + H(+) => 2-C-methyl-D-erythritol 4-phosphate + NADP(+) [RHEA:13717]
  Cofactors: Mg(2+), Mn(2+)
  Function: Catalyzes the NADPH-dependent rearrangement and reduction of 1-deoxy-D-xylulose-5-phosphate (DXP) to 2-C-methyl-D-erythritol 4-phosphate (MEP).
  Evidence for the pathway: by sequence model
Step 2 of 6: Bifunctional enzyme IspD/IspF, gene ispDF (HPSH_02215), UniProt B2USR1, EC 2.7.7.60, 4.6.1.12
  2-C-methyl-D-erythritol 4-phosphate + CTP + H(+) = 4-CDP-2-C-methyl-D-erythritol + diphosphate [RHEA:13429]
  4-CDP-2-C-methyl-D-erythritol 2-phosphate = 2-C-methyl-D-erythritol 2,4-cyclic diphosphate + CMP [RHEA:23864]
  Cofactors: a divalent metal cation
  Evidence for the pathway: by sequence model
Step 4 of 6: Bifunctional enzyme IspD/IspF, gene ispDF (HPSH_02215), UniProt B2USR1, EC 2.7.7.60, 4.6.1.12
  2-C-methyl-D-erythritol 4-phosphate + CTP + H(+) = 4-CDP-2-C-methyl-D-erythritol + diphosphate [RHEA:13429]
  4-CDP-2-C-methyl-D-erythritol 2-phosphate = 2-C-methyl-D-erythritol 2,4-cyclic diphosphate + CMP [RHEA:23864]
  Cofactors: a divalent metal cation
  Evidence for the pathway: by sequence model
Step 5 of 6: 4-hydroxy-3-methylbut-2-en-1-yl diphosphate synthase (flavodoxin), gene ispG (HPSH_03735), UniProt B2UTK0, EC 1.17.7.3
  (2E)-4-hydroxy-3-methylbut-2-enyl diphosphate + oxidized [flavodoxin] + H2O + 2 H(+) = 2-C-methyl-D-erythritol 2,4-cyclic diphosphate + reduced [flavodoxin] [RHEA:43604]
  Cofactors: [4Fe-4S] cluster
  Evidence for the pathway: by sequence model
Step 6 of 6: 4-hydroxy-3-methylbut-2-enyl diphosphate reductase, gene ispH (HPSH_05405), UniProt B2UUG0, EC 1.17.7.4
  isopentenyl diphosphate + 2 oxidized [2Fe-2S]-[ferredoxin] + H2O = (2E)-4-hydroxy-3-methylbut-2-enyl diphosphate + 2 reduced [2Fe-2S]-[ferredoxin] + 2 H(+) [RHEA:24488]
  dimethylallyl diphosphate + 2 oxidized [2Fe-2S]-[ferredoxin] + H2O = (2E)-4-hydroxy-3-methylbut-2-enyl diphosphate + 2 reduced [2Fe-2S]-[ferredoxin] + 2 H(+) [RHEA:24825]
  Cofactors: [4Fe-4S] cluster
  Function: Catalyzes the conversion of 1-hydroxy-2-methyl-2-(E)-butenyl 4-diphosphate (HMBPP) into a mixture of isopentenyl diphosphate (IPP) and dimethylallyl diphosphate (DMAPP). Acts in the terminal step of the DOXP/MEP pathway for isoprenoid precursor biosynthesis.
  Evidence for the pathway: by sequence model
